Virtual Cell model, repository smgroves/VCell_Analysis: 005_20_26 CPC_metacentric_relaxed_MCF10A_chr19_PMP1

cloned from '01_06_26 CPC_metacentric_relaxed_MCF10A_chr19_PMP1_CPCactive_newKcat' owned by user smgroves
cloned from '01_03_26 CPC_metacentric_relaxed_MCF10A_chr19_PMP1_CPCactive' owned by user aca9pw
cloned from '06_21_25 CPC_metacentric_relaxed_model' owned by user 234.rosee
cloned from '02_24_25 CPC_metacentric_relaxed_model' owned by user aca9pw
cloned from '10_16_23_CPC_relaxed_RefModel_128x64' owned by user smgroves
cloned from '08_21_23_CPC_relaxed_RefModel_Mps1_phos_Plk1a transactiv' owned by user aca9pw
cloned from 'sam_07_31_23_CPC_model_relaxed_IX_hdiffusion_LineGeometry_.01um' owned by user sampresman
cloned from '07_31_23_CPC_model_relaxed_IX_hdiffusion_LineGeometry_.02um_dslow' owned by user aca9pw
cloned from 'sam_07_17_23_CPC_model_relaxed_IX_hdiffusion_LineGeometry_.02um' owned by user sampresman
cloned from '06_14_23_CPC_model_relaxed_IX_kpps' owned by user aca9pw

Compartments: void; chr

Species
- HASPINi [chr]: initial (HASPIN_ic * ((x >= L_has_x3) && (x <= R_has_x4)))
- HASPINa [chr]: initial 0
- PLK1a [chr]: initial (PLK1_ic * PLK1a_frac)
- H3 [chr]: initial ((Histone_ic * ((y < kin_y1) || (y > kin_y2))) + ((Histone_ic * Histone_densadj) * ((y >= kin_y1) && (y <= kin_y2))))
- pH3 [chr]: initial 0
- pKNL1 [chr]: initial 0
- BUB1a [chr]: initial BUB1_ic
- H2A [chr]: initial ((Histone_ic * Havail_arms * ((y < kin_y1) || (y > kin_y2))) + ((Histone_ic * Histone_densadj * Havail_cent) * ((y >= kin_y1) && (y <= kin_y2))))
- pH2A [chr]: initial 0
- SGO1 [chr]: initial SGO1_ic
- pH2A_SGO1 [chr]: initial 0
- CPCi [chr]: initial (CPC_ic * CPCi_frac)
- pH3_CPCi [chr]: initial 0
- pH2A_SGO1_CPCi [chr]: initial 0
- CPCa [chr]: initial (CPC_ic * CPCa_frac)
- pH3_CPCa [chr]: initial 0
- pH2A_SGO1_CPCa [chr]: initial 0
- PLK1i [chr]: initial (PLK1_ic * PLK1i_frac)
- TTKi [chr]: initial (TTK_ic * TTKi_frac)
- pTTKi [chr]: initial 0
- TTKa [chr]: initial (TTK_ic * TTKa_frac)
- pTTKa [chr]: initial 0
- NDC80 [chr]: initial (NDC80_ic * (((x >= R_kin_x1) && (x <= R_kin_x2) && (y >= kin_y1) && (y <= kin_y2)) || ((x >= L_kin_x1) && (x <= L_kin_x2) && (y >= kin_y1) && (y <= kin_y2))))
- pNDC80 [chr]: initial 0
- NDC80_TTKi [chr]: initial 0
- NDC80_pTTKi [chr]: initial 0
- pNDC80_TTKi [chr]: initial 0
- pNDC80_pTTKi [chr]: initial 0
- NDC80_TTKa [chr]: initial 0
- NDC80_pTTKa [chr]: initial 0
- pNDC80_TTKa [chr]: initial 0
- pNDC80_pTTKa [chr]: initial 0
- KNL1 [chr]: initial (KNL1_ic * (((x >= R_kin_x1) && (x <= R_kin_x2) && (y >= kin_y1) && (y <= kin_y2)) || ((x >= L_kin_x1) && (x <= L_kin_x2) && (y >= kin_y1) && (y <= kin_y2))))
- SGO1_CPCi [chr]: initial 0
- SGO1_CPCa [chr]: initial 0
- H3_CPCi [chr]: initial 0
- H3_CPCa [chr]: initial 0
- I [chr]: initial ((Histone_ic * I_arms * ((y < kin_y1) || (y > kin_y2))) + ((Histone_ic * I_cent) * ((y >= kin_y1) && (y <= kin_y2))))
- H3S10rep [chr]: initial Histone_ic
- pH3S10rep [chr]: initial 0
- pKNL1_bub1a [chr]: initial 0
- BUB1a_pknl1 [chr]: initial 0

Reactions
1. HASPIN_activation_PLK1a: HASPINi [chr] => HASPINa [chr]
   modifier: PLK1a [chr]
   rate = ((Vmax * HASPINi) / (Km + HASPINi))
   with Km = KmPLK1 uM, Vmax = (kcatPLK1 * PLK1a) uM.s-1
   in chr
2. HASPIN_deactivation: HASPINa [chr] => HASPINi [chr]
   rate = ((Kf * HASPINa) - (Kr * HASPINi))
   with Kf = kpp s-1, Kr = 0 s-1
   in chr
3. H3_phos_HASPINa: H3 [chr] <=> pH3 [chr]
   modifier: HASPINa [chr]
   rate = ((Vmax * H3) / (Km + H3))
   with Km = KmH3 uM, Vmax = (kcat * HASPINa) uM.s-1, kcat = kcatH3 s-1, KmH3 = 2.391 uM
   in chr
4. pH3_dephos: pH3 [chr] => H3 [chr]
   rate = ((Kf * pH3) - (Kr * H3))
   with Kf = kpp s-1, Kr = 0 s-1
   in chr
5. pKNL1_BUB1a_binding: pKNL1 [chr] + BUB1a [chr] => pKNL1_bub1a [chr] + BUB1a_pknl1 [chr]
   rate = (((Kf * pKNL1) * BUB1a) - ((Kr * pKNL1_bub1a) * BUB1a_pknl1))
   with Kf = kbind s-1.uM-1, Kr = 0 s-1.uM-1
   in chr
6. H2A_phos_BUB1a_BUB1a:pknl1: H2A [chr] <=> pH2A [chr]
   modifiers: I [chr], BUB1a [chr], BUB1a_pknl1 [chr]
   rate = ((Vmax * H2A) / (Km_app + H2A))
   with Km_app = (KmH2A * (1.0 + (I / KiacH2A))) uM, Vmax = (kcat * (BUB1a + BUB1a_pknl1)) uM.s-1, kcat = kcatH2A s-1
   in chr
7. pH2A_dephos: pH2A [chr] => H2A [chr]
   rate = ((Kf * pH2A) - (Kr * H2A))
   with Kf = kpp s-1, Kr = 0 s-1
   in chr
8. BUB1a:pknl1_unbinding: BUB1a_pknl1 [chr] => BUB1a [chr]
   rate = ((Kf * BUB1a_pknl1) - (Kr * BUB1a))
   with Kf = (kbind * Kd) s-1, Kr = 0 s-1, Kd = 0.2 uM
   in chr
9. pH2A_SGO1_binding: pH2A [chr] + SGO1 [chr] <=> pH2A_SGO1 [chr]
   rate = (((Kf * pH2A) * SGO1) - (Kr * pH2A_SGO1))
   with Kf = kbind s-1.uM-1, Kr = (Kf * KdpH2ASgo1) s-1
   in chr
10. pH3_CPCi_binding: CPCi [chr] + pH3 [chr] <=> pH3_CPCi [chr]
   rate = (((Kf * CPCi) * pH3) - (Kr * pH3_CPCi))
   with Kf = kbind s-1.uM-1, Kr = (Kf * KdpH3) s-1
   in chr
11. pH2A:SGO1_CPCi_binding: CPCi [chr] + pH2A_SGO1 [chr] <=> pH2A_SGO1_CPCi [chr]
   rate = (((Kf * CPCi) * pH2A_SGO1) - (Kr * pH2A_SGO1_CPCi))
   with Kf = kbind s-1.uM-1, Kr = (Kf * KdSgo1) s-1
   in chr
12. CPC_cis_activation: CPCi [chr] <=> CPCa [chr]
   rate = ((Kf * CPCi) - (Kr * CPCa))
   with Kf = kcisCPC s-1, Kr = kppCPC s-1
   in chr
13. pH3:CPC_cis_activation: pH3_CPCi [chr] <=> pH3_CPCa [chr]
   rate = ((Kf * pH3_CPCi) - (Kr * pH3_CPCa))
   with Kf = kcisCPC s-1, Kr = kppCPC s-1
   in chr
14. pH2A:SGO1:CPC_cis_activation: pH2A_SGO1_CPCi [chr] <=> pH2A_SGO1_CPCa [chr]
   rate = ((Kf * pH2A_SGO1_CPCi) - (Kr * pH2A_SGO1_CPCa))
   with Kf = kcisCPC s-1, Kr = kppCPC s-1
   in chr
15. CPC_trans_activation_panCPCa: CPCi [chr] <=> CPCa [chr]
   modifiers: H3_CPCa [chr], pH3_CPCa [chr], SGO1_CPCa [chr], pH2A_SGO1_CPCa [chr]
   rate = ((Vmax * CPCi) / (Km + CPCi))
   with Km = KmCPC uM, Vmax = (kcatCPC * (CPCa + H3_CPCa + pH3_CPCa + SGO1_CPCa + pH2A_SGO1_CPCa)) uM.s-1
   in chr
16. pH3:CPC_trans_activation_panCPCa: pH3_CPCi [chr] <=> pH3_CPCa [chr]
   modifiers: CPCa [chr], H3_CPCa [chr], SGO1_CPCa [chr], pH2A_SGO1_CPCa [chr]
   rate = ((Vmax * pH3_CPCi) / (Km + pH3_CPCi))
   with Km = KmCPC uM, Vmax = (kcatCPC * (CPCa + H3_CPCa + pH3_CPCa + SGO1_CPCa + pH2A_SGO1_CPCa)) uM.s-1
   in chr
17. pH2A:SGO1:CPC_trans_activation_panCPCa: pH2A_SGO1_CPCi [chr] <=> pH2A_SGO1_CPCa [chr]
   modifiers: CPCa [chr], H3_CPCa [chr], pH3_CPCa [chr], SGO1_CPCa [chr]
   rate = ((Vmax * pH2A_SGO1_CPCi) / (Km + pH2A_SGO1_CPCi))
   with Km = KmCPC uM, Vmax = (kcatCPC * (CPCa + H3_CPCa + pH3_CPCa + SGO1_CPCa + pH2A_SGO1_CPCa)) uM.s-1
   in chr
18. pH3_CPCa_binding: CPCa [chr] + pH3 [chr] <=> pH3_CPCa [chr]
   rate = (((Kf * CPCa) * pH3) - (Kr * pH3_CPCa))
   with Kf = kbind s-1.uM-1, Kr = (Kf * KdpH3) s-1
   in chr
19. pH2A:SGO1_CPCa_binding: pH2A_SGO1 [chr] + CPCa [chr] <=> pH2A_SGO1_CPCa [chr]
   rate = (((Kf * pH2A_SGO1) * CPCa) - (Kr * pH2A_SGO1_CPCa))
   with Kf = kbind s-1.uM-1, Kr = (Kf * KdSgo1) s-1
   in chr
20. PLK1_activation_panCPCa: PLK1i [chr] <=> PLK1a [chr]
   modifiers: CPCa [chr], H3_CPCa [chr], pH3_CPCa [chr], SGO1_CPCa [chr], pH2A_SGO1_CPCa [chr]
   rate = ((Vmax * PLK1i) / (Km + PLK1i))
   with Km = KmCPCsub uM, Vmax = (kcatCPCsub * (CPCa + H3_CPCa + pH3_CPCa + SGO1_CPCa + pH2A_SGO1_CPCa)) uM.s-1
   in chr
21. PLK1_deactivation: PLK1a [chr] => PLK1i [chr]
   rate = ((Kf * PLK1a) - (Kr * PLK1i))
   with Kf = kpp s-1, Kr = 0 s-1
   in chr
22. TTKi_phos_panCPCa: TTKi [chr] <=> pTTKi [chr]
   modifiers: CPCa [chr], H3_CPCa [chr], pH3_CPCa [chr], SGO1_CPCa [chr], pH2A_SGO1_CPCa [chr]
   rate = ((Vmax * TTKi) / (Km + TTKi))
   with Km = KmCPCsub uM, Vmax = (kcatCPCsub * (CPCa + H3_CPCa + pH3_CPCa + SGO1_CPCa + pH2A_SGO1_CPCa)) uM.s-1
   in chr
23. pTTKi_dephos: pTTKi [chr] => TTKi [chr]
   rate = ((Kf * pTTKi) - (Kr * TTKi))
   with Kf = kpp s-1, Kr = 0 s-1
   in chr
24. TTKa_phos_panCPCa: TTKa [chr] <=> pTTKa [chr]
   modifiers: CPCa [chr], H3_CPCa [chr], pH3_CPCa [chr], SGO1_CPCa [chr], pH2A_SGO1_CPCa [chr]
   rate = ((Vmax * TTKa) / (Km + TTKa))
   with Km = KmCPCsub uM, Vmax = (kcatCPCsub * (CPCa + H3_CPCa + pH3_CPCa + SGO1_CPCa + pH2A_SGO1_CPCa)) uM.s-1
   in chr
25. pTTKa_dephos: pTTKa [chr] => TTKa [chr]
   rate = ((Kf * pTTKa) - (Kr * TTKa))
   with Kf = kpp s-1, Kr = 0 s-1
   in chr
26. NDC80_phos_panCPCa: NDC80 [chr] <=> pNDC80 [chr]
   modifiers: CPCa [chr], H3_CPCa [chr], pH3_CPCa [chr], SGO1_CPCa [chr], pH2A_SGO1_CPCa [chr]
   rate = ((Vmax * NDC80) / (Km + NDC80))
   with Km = KmCPCsub uM, Vmax = (kcatCPCsub * (CPCa + H3_CPCa + pH3_CPCa + SGO1_CPCa + pH2A_SGO1_CPCa)) uM.s-1
   in chr
27. pNDC80_dephos: pNDC80 [chr] => NDC80 [chr]
   rate = ((Kf * pNDC80) - (Kr * NDC80))
   with Kf = kppKT s-1, Kr = 0 s-1
   in chr
28. NDC80_TTKi_binding: NDC80 [chr] + TTKi [chr] <=> NDC80_TTKi [chr]
   rate = (((Kf * NDC80) * TTKi) - (Kr * NDC80_TTKi))
   with Kf = kbind s-1.uM-1, Kr = (Kf * KdNDC80TTK) s-1
   in chr
29. NDC80_pTTKi_binding: NDC80 [chr] + pTTKi [chr] <=> NDC80_pTTKi [chr]
   rate = (((Kf * NDC80) * pTTKi) - (Kr * NDC80_pTTKi))
   with Kf = kbind s-1.uM-1, Kr = (Kf * KdNDC80pTTK) s-1
   in chr
30. pNDC80_TTKi_binding: pNDC80 [chr] + TTKi [chr] <=> pNDC80_TTKi [chr]
   rate = (((Kf * pNDC80) * TTKi) - (Kr * pNDC80_TTKi))
   with Kf = kbind s-1.uM-1, Kr = (Kf * KdNDC80TTK * phiNdc80) s-1
   in chr
31. pNDC80_pTTKi_binding: pNDC80 [chr] + pTTKi [chr] <=> pNDC80_pTTKi [chr]
   rate = (((Kf * pNDC80) * pTTKi) - (Kr * pNDC80_pTTKi))
   with Kf = kbind s-1.uM-1, Kr = (Kf * KdNDC80pTTK * phiNdc80) s-1
   in chr
32. NDC80_TTKa_binding: NDC80 [chr] + TTKa [chr] <=> NDC80_TTKa [chr]
   rate = (((Kf * NDC80) * TTKa) - (Kr * NDC80_TTKa))
   with Kf = kbind s-1.uM-1, Kr = (Kf * KdNDC80TTK) s-1
   in chr
33. NDC80_pTTKa_binding: NDC80 [chr] + pTTKa [chr] <=> NDC80_pTTKa [chr]
   rate = (((Kf * NDC80) * pTTKa) - (Kr * NDC80_pTTKa))
   with Kf = kbind s-1.uM-1, Kr = (Kf * KdNDC80pTTK) s-1
   in chr
34. pNDC80_TTKa_binding: pNDC80 [chr] + TTKa [chr] <=> pNDC80_TTKa [chr]
   rate = (((Kf * pNDC80) * TTKa) - (Kr * pNDC80_TTKa))
   with Kf = kbind s-1.uM-1, Kr = (Kf * KdNDC80TTK * phiNdc80) s-1
   in chr
35. pNDC80_pTTKa_binding: pNDC80 [chr] + pTTKa [chr] <=> pNDC80_pTTKa [chr]
   rate = (((Kf * pNDC80) * pTTKa) - (Kr * pNDC80_pTTKa))
   with Kf = kbind s-1.uM-1, Kr = (Kf * KdNDC80pTTK * phiNdc80) s-1
   in chr
36. NDC80:TTK_cis_activation: NDC80_TTKi [chr] <=> NDC80_TTKa [chr]
   rate = ((Kf * NDC80_TTKi) - (Kr * NDC80_TTKa))
   with Kf = kcisTTK s-1, Kr = kppKT s-1
   in chr
37. pNDC80:TTK_cis_activation: pNDC80_TTKi [chr] <=> pNDC80_TTKa [chr]
   rate = ((Kf * pNDC80_TTKi) - (Kr * pNDC80_TTKa))
   with Kf = kcisTTK s-1, Kr = kppKT s-1
   in chr
38. NDC80:pTTK_cis_activation: pNDC80_pTTKi [chr] <=> pNDC80_pTTKa [chr]
   rate = ((Kf * pNDC80_pTTKi) - (Kr * pNDC80_pTTKa))
   with Kf = kcisTTK s-1, Kr = kppKT s-1
   in chr
39. pNDC80:pTTK_cis_activation: pNDC80_pTTKi [chr] <=> pNDC80_pTTKa [chr]
   rate = ((Kf * pNDC80_pTTKi) - (Kr * pNDC80_pTTKa))
   with Kf = kcisTTK s-1, Kr = kppKT s-1
   in chr
40. NDC80:TTK_trans_activation: NDC80_TTKi [chr] <=> NDC80_TTKa [chr]
   modifiers: TTKa [chr], pTTKa [chr], NDC80_pTTKa [chr], pNDC80_TTKa [chr], pNDC80_pTTKa [chr]
   rate = ((Vmax * NDC80_TTKi) / (Km + NDC80_TTKi))
   with Km = KmTTK uM, Vmax = (kcatTTK * (TTKa + pTTKa + NDC80_TTKa + NDC80_pTTKa + pNDC80_TTKa + pNDC80_pTTKa)) uM.s-1
   in chr
41. pNDC80:TTK_trans_activation: pNDC80_TTKi [chr] <=> pNDC80_TTKa [chr]
   modifiers: TTKa [chr], pTTKa [chr], NDC80_TTKa [chr], NDC80_pTTKa [chr], pNDC80_pTTKa [chr]
   rate = ((Vmax * pNDC80_TTKi) / (Km + pNDC80_TTKi))
   with Km = KmTTK uM, Vmax = (kcatTTK * (TTKa + pTTKa + NDC80_TTKa + NDC80_pTTKa + pNDC80_TTKa + pNDC80_pTTKa)) uM.s-1
   in chr
42. NDC80:pTTK_trans_activation: NDC80_pTTKi [chr] <=> NDC80_pTTKa [chr]
   modifiers: TTKa [chr], pTTKa [chr], NDC80_TTKa [chr], pNDC80_TTKa [chr], pNDC80_pTTKa [chr]
   rate = ((Vmax * NDC80_pTTKi) / (Km + NDC80_pTTKi))
   with Km = KmTTK uM, Vmax = (kcatTTK * (TTKa + pTTKa + NDC80_TTKa + NDC80_pTTKa + pNDC80_TTKa + pNDC80_pTTKa)) uM.s-1
   in chr
43. pNDC80:pTTK_trans_activation: pNDC80_pTTKi [chr] <=> pNDC80_pTTKa [chr]
   modifiers: TTKa [chr], pTTKa [chr], NDC80_TTKa [chr], NDC80_pTTKa [chr], pNDC80_TTKa [chr]
   rate = ((Vmax * pNDC80_pTTKi) / (Km + pNDC80_pTTKi))
   with Km = KmTTK uM, Vmax = (kcatTTK * (TTKa + pTTKa + NDC80_TTKa + NDC80_pTTKa + pNDC80_TTKa + pNDC80_pTTKa)) uM.s-1
   in chr
44. KNL1_phos_panTTK: KNL1 [chr] <=> pKNL1 [chr]
   modifiers: TTKa [chr], pTTKa [chr], NDC80_TTKa [chr], NDC80_pTTKa [chr], pNDC80_TTKa [chr], pNDC80_pTTKa [chr]
   rate = ((Vmax * KNL1) / (Km + KNL1))
   with Km = kmTTKsub uM, Vmax = (kcatTTKsub * (TTKa + pTTKa + NDC80_TTKa + NDC80_pTTKa + pNDC80_TTKa + pNDC80_pTTKa)) uM.s-1
   in chr
45. pKNL1_dephos: pKNL1 [chr] => KNL1 [chr]
   rate = ((Kf * pKNL1) - (Kr * KNL1))
   with Kf = kppKT s-1, Kr = 0 s-1
   in chr
46. TTK_cis_activation: TTKi [chr] <=> TTKa [chr]
   rate = ((Kf * TTKi) - (Kr * TTKa))
   with Kf = kcisTTK s-1, Kr = kpp s-1
   in chr
47. pTTK_cis_activation: pTTKi [chr] <=> pTTKa [chr]
   rate = ((Kf * pTTKi) - (Kr * pTTKa))
   with Kf = kcisTTK s-1, Kr = kpp s-1
   in chr
48. TTKi_phos_PLK1a: TTKi [chr] <=> pTTKi [chr]
   modifier: PLK1a [chr]
   rate = ((Vmax * TTKi) / (Km + TTKi))
   with Km = KmPLK1 uM, Vmax = (kcatPLK1 * PLK1a) uM.s-1
   in chr
49. TTKa_phos_PLK1a: TTKa [chr] <=> pTTKa [chr]
   modifier: PLK1a [chr]
   rate = ((Vmax * TTKa) / (Km + TTKa))
   with Km = KmPLK1 uM, Vmax = (kcatPLK1 * PLK1a) uM.s-1
   in chr
50. TTK_trans_activation: TTKi [chr] <=> TTKa [chr]
   modifiers: pTTKa [chr], NDC80_TTKa [chr], NDC80_pTTKa [chr], pNDC80_TTKa [chr], pNDC80_pTTKa [chr]
   rate = ((Vmax * TTKi) / (Km + TTKi))
   with Km = KmTTK uM, Vmax = (kcatTTK * (TTKa + pTTKa + NDC80_TTKa + NDC80_pTTKa + pNDC80_TTKa + pNDC80_pTTKa)) uM.s-1
   in chr
51. pTTK_trans_activation: pTTKi [chr] <=> pTTKa [chr]
   modifiers: TTKa [chr], NDC80_TTKa [chr], NDC80_pTTKa [chr], pNDC80_TTKa [chr], pNDC80_pTTKa [chr]
   rate = ((Vmax * pTTKi) / (Km + pTTKi))
   with Km = KmTTK uM, Vmax = (kcatTTK * (TTKa + pTTKa + NDC80_TTKa + NDC80_pTTKa + pNDC80_TTKa + pNDC80_pTTKa)) uM.s-1
   in chr
52. KNL1_phos_PLK1a: KNL1 [chr] <=> pKNL1 [chr]
   modifier: PLK1a [chr]
   rate = ((Vmax * KNL1) / (Km + KNL1))
   with Km = KmPLK1 uM, Vmax = (kcatPLK1 * PLK1a) uM.s-1
   in chr
53. HASPIN_activation_panCPCa: HASPINi [chr] <=> HASPINa [chr]
   modifiers: CPCa [chr], H3_CPCa [chr], pH3_CPCa [chr], SGO1_CPCa [chr], pH2A_SGO1_CPCa [chr]
   rate = ((Vmax * HASPINi) / (Km + HASPINi))
   with Km = KmCPCsub uM, Vmax = (kcatCPCsub * (CPCa + H3_CPCa + pH3_CPCa + SGO1_CPCa + pH2A_SGO1_CPCa)) uM.s-1
   in chr
54. SGO1_CPCi_binding: SGO1 [chr] + CPCi [chr] <=> SGO1_CPCi [chr]
   rate = (((Kf * SGO1) * CPCi) - (Kr * SGO1_CPCi))
   with Kf = kbind s-1.uM-1, Kr = (Kf * KdSgo1) s-1
   in chr
55. SGO1:CPCi_pH2A_binding: SGO1_CPCi [chr] + pH2A [chr] <=> pH2A_SGO1_CPCi [chr]
   rate = (((Kf * SGO1_CPCi) * pH2A) - (Kr * pH2A_SGO1_CPCi))
   with Kf = kbind s-1.uM-1, Kr = (Kf * KdpH2ASgo1) s-1
   in chr
56. SGO1_CPCa_binding: SGO1 [chr] + CPCa [chr] <=> SGO1_CPCa [chr]
   rate = (((Kf * SGO1) * CPCa) - (Kr * SGO1_CPCa))
   with Kf = kbind s-1.uM-1, Kr = (Kf * KdSgo1) s-1
   in chr
57. SGO1:CPCa_pH2A_binding: SGO1_CPCa [chr] + pH2A [chr] <=> pH2A_SGO1_CPCa [chr]
   rate = (((Kf * SGO1_CPCa) * pH2A) - (Kr * pH2A_SGO1_CPCa))
   with Kf = kbind s-1.uM-1, Kr = (Kf * KdpH2ASgo1) s-1
   in chr
58. SGO1:CPC_cis_activation: SGO1_CPCi [chr] <=> SGO1_CPCa [chr]
   rate = ((Kf * SGO1_CPCi) - (Kr * SGO1_CPCa))
   with Kf = kcisCPC s-1, Kr = kppCPC s-1
   in chr
59. SGO1:CPC_trans_activation_panCPCa: SGO1_CPCi [chr] <=> SGO1_CPCa [chr]
   modifiers: CPCa [chr], H3_CPCa [chr], pH3_CPCa [chr], pH2A_SGO1_CPCa [chr]
   rate = ((Vmax * SGO1_CPCi) / (Km + SGO1_CPCi))
   with Km = KmCPC uM, Vmax = (kcatCPC * (CPCa + H3_CPCa + pH3_CPCa + SGO1_CPCa + pH2A_SGO1_CPCa)) uM.s-1
   in chr
60. H3_CPCi_binding: H3 [chr] + CPCi [chr] <=> H3_CPCi [chr]
   rate = (((Kf * H3) * CPCi) - (Kr * H3_CPCi))
   with Kf = kbind s-1.uM-1, Kr = (Kf * KdH3) s-1
   in chr
61. H3:CPC_cis_activation: H3_CPCi [chr] <=> H3_CPCa [chr]
   rate = ((Kf * H3_CPCi) - (Kr * H3_CPCa))
   with Kf = kcisCPC s-1, Kr = kppCPC s-1
   in chr
62. H3:CPC_trans_activation_panCPCa: H3_CPCi [chr] <=> H3_CPCa [chr]
   modifiers: CPCa [chr], pH3_CPCa [chr], SGO1_CPCa [chr], pH2A_SGO1_CPCa [chr]
   rate = ((Vmax * H3_CPCi) / (Km + H3_CPCi))
   with Km = KmCPC uM, Vmax = (kcatCPC * (CPCa + H3_CPCa + pH3_CPCa + SGO1_CPCa + pH2A_SGO1_CPCa)) uM.s-1
   in chr
63. H3_CPCa_binding: H3 [chr] + CPCa [chr] <=> H3_CPCa [chr]
   rate = (((Kf * H3) * CPCa) - (Kr * H3_CPCa))
   with Kf = kbind s-1.uM-1, Kr = (Kf * KdH3) s-1
   in chr
64. NDC80:TTKi_phos_panCPCa: NDC80_TTKi [chr] <=> pNDC80_TTKi [chr]
   modifiers: CPCa [chr], H3_CPCa [chr], pH3_CPCa [chr], SGO1_CPCa [chr], pH2A_SGO1_CPCa [chr]
   rate = ((Vmax * NDC80_TTKi) / (Km + NDC80_TTKi))
   with Km = KmCPCsub uM, Vmax = (kcatCPCsub * (CPCa + H3_CPCa + pH3_CPCa + SGO1_CPCa + pH2A_SGO1_CPCa)) uM.s-1
   in chr
65. NDC80:pTTKi_phos_panCPCa: NDC80_pTTKi [chr] <=> pNDC80_pTTKi [chr]
   modifiers: CPCa [chr], H3_CPCa [chr], pH3_CPCa [chr], SGO1_CPCa [chr], pH2A_SGO1_CPCa [chr]
   rate = ((Vmax * NDC80_pTTKi) / (Km + NDC80_pTTKi))
   with Km = KmCPCsub uM, Vmax = (kcatCPCsub * (CPCa + H3_CPCa + pH3_CPCa + SGO1_CPCa + pH2A_SGO1_CPCa)) uM.s-1
   in chr
66. NDC80:pTTKa_phos_panCPCa: NDC80_pTTKa [chr] <=> pNDC80_pTTKa [chr]
   modifiers: CPCa [chr], H3_CPCa [chr], pH3_CPCa [chr], SGO1_CPCa [chr], pH2A_SGO1_CPCa [chr]
   rate = ((Vmax * NDC80_pTTKa) / (Km + NDC80_pTTKa))
   with Km = KmCPCsub uM, Vmax = (kcatCPCsub * (CPCa + H3_CPCa + pH3_CPCa + SGO1_CPCa + pH2A_SGO1_CPCa)) uM.s-1
   in chr
67. pNDC80:TTKi_dephos: pNDC80_TTKi [chr] => NDC80_TTKi [chr]
   rate = ((Kf * pNDC80_TTKi) - (Kr * NDC80_TTKi))
   with Kf = kppKT s-1, Kr = 0 s-1
   in chr
68. NDC80:TTKi_phosalt_panCPCa: NDC80_TTKi [chr] <=> NDC80_pTTKi [chr]
   modifiers: CPCa [chr], H3_CPCa [chr], pH3_CPCa [chr], SGO1_CPCa [chr], pH2A_SGO1_CPCa [chr]
   rate = ((Vmax * NDC80_TTKi) / (Km + NDC80_TTKi))
   with Km = KmCPCsub uM, Vmax = (kcatCPCsub * (CPCa + H3_CPCa + pH3_CPCa + SGO1_CPCa + pH2A_SGO1_CPCa)) uM.s-1
   in chr
69. NDC80:pTTKi_dephos: NDC80_pTTKi [chr] => NDC80_TTKi [chr]
   rate = ((Kf * NDC80_pTTKi) - (Kr * NDC80_TTKi))
   with Kf = kppKT s-1, Kr = 0 s-1
   in chr
70. NDC80:TTKi_phos_PLK1a: NDC80_TTKi [chr] <=> NDC80_pTTKi [chr]
   modifier: PLK1a [chr]
   rate = ((Vmax * NDC80_TTKi) / (Km + NDC80_TTKi))
   with Km = KmPLK1 uM, Vmax = (kcatPLK1 * PLK1a) uM.s-1
   in chr
71. pNDC80:pTTKi_dephos: pNDC80_pTTKi [chr] => NDC80_pTTKi [chr]
   rate = ((Kf * pNDC80_pTTKi) - (Kr * NDC80_pTTKi))
   with Kf = kppKT s-1, Kr = 0 s-1
   in chr
72. pNDC80:pTTKi_dephosalt: pNDC80_pTTKi [chr] => pNDC80_TTKi [chr]
   rate = ((Kf * pNDC80_pTTKi) - (Kr * pNDC80_TTKi))
   with Kf = kppKT s-1, Kr = 0 s-1
   in chr
73. pNDC80:TTKa_dephos: pNDC80_TTKa [chr] => NDC80_TTKa [chr]
   rate = ((Kf * pNDC80_TTKa) - (Kr * NDC80_TTKa))
   with Kf = kppKT s-1, Kr = 0 s-1
   in chr
74. NDC80:TTKa_phosalt_panCPCa: NDC80_TTKa [chr] <=> NDC80_pTTKa [chr]
   modifiers: CPCa [chr], H3_CPCa [chr], pH3_CPCa [chr], SGO1_CPCa [chr], pH2A_SGO1_CPCa [chr]
   rate = ((Vmax * NDC80_TTKa) / (Km + NDC80_TTKa))
   with Km = KmCPCsub uM, Vmax = (kcatCPCsub * (CPCa + H3_CPCa + pH3_CPCa + SGO1_CPCa + pH2A_SGO1_CPCa)) uM.s-1
   in chr
75. NDC80:pTTKa_dephos: NDC80_pTTKa [chr] => NDC80_TTKa [chr]
   rate = ((Kf * NDC80_pTTKa) - (Kr * NDC80_TTKa))
   with Kf = kppKT s-1, Kr = 0 s-1
   in chr
76. NDC80:TTKa_phos_PLK1a: NDC80_TTKa [chr] <=> NDC80_pTTKa [chr]
   modifier: PLK1a [chr]
   rate = ((Vmax * NDC80_TTKa) / (Km + NDC80_TTKa))
   with Km = KmPLK1 uM, Vmax = (kcatPLK1 * PLK1a) uM.s-1
   in chr
77. pNDC80:pTTKa_dephos: pNDC80_pTTKa [chr] => NDC80_pTTKa [chr]
   rate = ((Kf * pNDC80_pTTKa) - (Kr * NDC80_pTTKa))
   with Kf = kppKT s-1, Kr = 0 s-1
   in chr
78. pNDC80:pTTKa_dephosalt: pNDC80_pTTKa [chr] => pNDC80_TTKa [chr]
   rate = ((Kf * pNDC80_pTTKa) - (Kr * pNDC80_TTKa))
   with Kf = kppKT s-1, Kr = 0 s-1
   in chr
79. pNDC80:TTKa_phos_panCPCa: pNDC80_TTKa [chr] <=> pNDC80_pTTKa [chr]
   modifiers: CPCa [chr], H3_CPCa [chr], pH3_CPCa [chr], SGO1_CPCa [chr], pH2A_SGO1_CPCa [chr]
   rate = ((Vmax * pNDC80_TTKa) / (Km + pNDC80_TTKa))
   with Km = KmCPCsub uM, Vmax = (kcatCPCsub * (CPCa + H3_CPCa + pH3_CPCa + SGO1_CPCa + pH2A_SGO1_CPCa)) uM.s-1
   in chr
80. pNDC80:TTKa_phos_PLK1a: pNDC80_TTKa [chr] <=> pNDC80_pTTKa [chr]
   modifier: PLK1a [chr]
   rate = ((Vmax * pNDC80_TTKa) / (Km + pNDC80_TTKa))
   with Km = KmPLK1 uM, Vmax = (kcatPLK1 * PLK1a) uM.s-1
   in chr
81. pNDC80:TTKi_phos_panCPCa: pNDC80_TTKi [chr] <=> pNDC80_pTTKi [chr]
   modifiers: CPCa [chr], H3_CPCa [chr], pH3_CPCa [chr], SGO1_CPCa [chr], pH2A_SGO1_CPCa [chr]
   rate = ((Vmax * pNDC80_TTKi) / (Km + pNDC80_TTKi))
   with Km = KmCPCsub uM, Vmax = (kcatCPCsub * (CPCa + H3_CPCa + pH3_CPCa + SGO1_CPCa + pH2A_SGO1_CPCa)) uM.s-1
   in chr
82. pNDC80:TTKi_phos_PLK1a: pNDC80_TTKi [chr] <=> pNDC80_pTTKi [chr]
   modifier: PLK1a [chr]
   rate = ((Vmax * pNDC80_TTKi) / (Km + pNDC80_TTKi))
   with Km = KmPLK1 uM, Vmax = (kcatPLK1 * PLK1a) uM.s-1
   in chr
83. NDC80:TTKa_phos_panCPCa: NDC80_TTKa [chr] => pNDC80_TTKa [chr]
   modifiers: CPCa [chr], H3_CPCa [chr], pH3_CPCa [chr], SGO1_CPCa [chr], pH2A_SGO1_CPCa [chr]
   rate = ((Vmax * NDC80_TTKa) / (Km + NDC80_TTKa))
   with Km = KmCPCsub uM, Vmax = (kcatCPCsub * (CPCa + H3_CPCa + pH3_CPCa + SGO1_CPCa + pH2A_SGO1_CPCa)) uM.s-1
   in chr
84. H3S10rep_phos_panCPCa: H3S10rep [chr] <=> pH3S10rep [chr]
   modifiers: CPCa [chr], H3_CPCa [chr], pH3_CPCa [chr], SGO1_CPCa [chr], pH2A_SGO1_CPCa [chr]
   rate = ((Vmax * H3S10rep) / (Km + H3S10rep))
   with Km = KmCPCsub uM, Vmax = (kcatCPCsub * (CPCa + H3_CPCa + pH3_CPCa + SGO1_CPCa + pH2A_SGO1_CPCa)) uM.s-1
   in chr
85. pH3S10rep_dephos: pH3S10rep [chr] => H3S10rep [chr]
   rate = ((Kf * pH3S10rep) - (Kr * H3S10rep))
   with Kf = kpp s-1, Kr = 0 s-1
   in chr
86. pKNL1:bub1a_unbinding: pKNL1_bub1a [chr] => pKNL1 [chr]
   rate = ((Kf * pKNL1_bub1a) - (Kr * pKNL1))
   with Kf = (kbind * Kd) s-1, Kr = 0 s-1, Kd = 0.2 uM
   in chr

Parameters
kpp = 0.01 s-1; HASPIN_ic = (((HASPIN_copiespc * chrN_scaling) / avogadrosnumber) * (mol2umol / (has_vol * cum2liter))) uM; Dimmob = 0 um2.s-1; Dcyt = 1.39 um2.s-1; PLK1_ic = (((PLK1_copiespc * chrN_scaling) / avogadrosnumber) * (mol2umol / (cyt_vol * cum2liter))) uM; PLK1a_frac = 0.1; kcatCPC = 0.013 s-1; KmCPC = 97 uM; kin_y1 = ((chrH * 0.5) - (kinH * 0.5)) um; chrH = 3.4 um; chrW = 1.3 um; kinH = 0.3 um
kinW = 0.075 um; Histone_ic = (max_nucleosome * 2.0 * nucleosome_acces * condensation_state) uM; kin_y2 = ((chrH * 0.5) + (kinH * 0.5)) um; L_kin_x2 = (x_mid - (KK_disSim / 2.0)) um; x_mid = (chrW / 2.0) um; KK_disRef = 0.575 um; R_kin_x1 = (x_mid + (KK_disSim / 2.0)) um; L_kin_x1 = (x_mid - (KK_disSim / 2.0) - kinW) um; R_kin_x2 = (x_mid + (KK_disSim / 2.0) + kinW) um; Histone_densadj = (KK_disRef / KK_disSim); Dslow_histones = (Da * alpha * ((t + t_step) ^ (alpha - 1.0))) um2.s-1; hasW = 0.1 um
hasH = chrH um; KK_disSim = 0.575 um; kbind = 0.2 uM-1.s-1; kppKT = 0.01 s-1; KNL1_ic = ((KNL1_copiespc / avogadrosnumber) * (mol2umol / (chr_number * kin_vol * cum2liter))) uM; SGO1_ic = (((SGO1_copiespc * chrN_scaling) / avogadrosnumber) * (mol2umol / (cyt_vol * cum2liter))) uM; KdpH3 = 0.09 uM; CPC_ic = (((CPC_copiespc * chrN_scaling) / avogadrosnumber) * (mol2umol / (cyt_vol * cum2liter))) uM; kcisCPC = 1.1e-07 s-1; PLK1i_frac = (1.0 - PLK1a_frac); TTK_ic = (((TTK_copiespc * chrN_scaling) / avogadrosnumber) * (mol2umol / (cyt_vol * cum2liter))) uM; NDC80_ic = ((NDC80_copiespc / avogadrosnumber) * (mol2umol / (chr_number * kin_vol * cum2liter))) uM
KdNDC80TTK = 8.7 uM; phiNdc80 = 0.1; KdNDC80pTTK = 0.21 uM; kcisTTK = 5e-05 s-1; kcatTTK = 1.5833 s-1; KmTTK = 54 uM; TTKa_frac = 0.1; TTKi_frac = (1.0 - TTKa_frac); KdSgo1 = 0.0528 uM; chr_number = 46; vcell_depth = 1 um; kcatPLK1 = 12 s-1
KmPLK1 = 79 uM; BUB1_ic = (((BUB1_copiespc * chrN_scaling) / avogadrosnumber) * (mol2umol / (cyt_vol * cum2liter))) uM; KdpH2ASgo1 = 0.1 uM; KdH3 = 0.38 uM; t_step = 10 s; alpha = 0.5; Da = 0.001 um2; KiacH2A = (((KmH2A * kbind) - kcatH2A) / kbind) uM; kcatH2A = 1.71 s-1; I_arms = 0.5; I_cent = 0; Havail_arms = (1.0 - I_arms)
Havail_cent = (1.0 - I_cent); chr_vol = (3.1416 * ((chrW / 4.0) ^ 2.0) * chrH) um3; voxelL = 0.5 um; avogadrosnumber = 6.02214e+23 mol-1; mol2umol = 1e+06; cum2liter = 1e-15; CPC_copiespc = 399013; NDC80_copiespc = 292919; kinL = voxelL um; kin_vol = (kinH * (kinW * 2.0) * kinL) um3; KNL1_copiespc = 146459; BUB1_copiespc = 325994
SGO1_copiespc = 476121; TTK_copiespc = 149153; HASPIN_copiespc = 105676; hasL = voxelL um; has_vol = (hasH * hasW * hasL) um3; PLK1_copiespc = 1.30507e+06; max_nucleosome = 400 uM; nucleosome_acces = 0.15; L_has_x3 = (x_mid - (hasW / 2.0)) um; R_has_x4 = (x_mid + (hasW / 2.0)) um; kcatH3 = 0.467 s-1; condensation_state = 1
chrN_scaling = 0.00966955; cyt_vol = ((chrW * voxelL * chrH) - chr_vol) um3; CPCi_frac = (1.0 - CPCa_frac); kcatCPCsub = 0.7 s-1; KmCPCsub = 22 uM; kppCPC = 0.00063 s-1; kcatTTKsub = 0.0342 s-1; kmTTKsub = 19.2 uM; CPCa_frac = 0.6; BUB1a_pkln1 = 0 uM; Dslow_kt = (Da_kt * alpha_kt * ((t + t_step) ^ (alpha_kt - 1.0))) um2.s-1; alpha_kt = 0.5
Da_kt = 0.001 um2; KmH2A = 10.4 uM